Reaction: NADH (MNXM10) [side 1] + H(+) (MNXM1) [side 2] + plastoquinone-9 (MNXM732531) [side 2] = plastoquinol-9 (MNXM6387) [side 2] + NAD(+) (MNXM8) [side 1]
Mass and charge balanced. Transport between compartments.
Compounds:
- NADH (MNXM10; chebi:57945), C21H27N7O14P2, charge -2, SMILES NC(=O)C1=CN([C@@H]2O[C@H](COP(=O)([O-])OP(=O)([O-])OC[C@H]3O[C@@H](N4C=NC5=C4N=CN=C5N)[C@H](O)[C@@H]3O)[C@@H](O)[C@H]2O)C=CC1
- H(+) (MNXM1; mnx:PROTON), H, charge 1, SMILES [H+]
- plastoquinone-9 (MNXM732531; chebi:28377), C53H80O2, charge 0, SMILES CC(C)=CCC/C(C)=C/CC/C(C)=C/CC/C(C)=C/CC/C(C)=C/CC/C(C)=C/CC/C(C)=C/CC/C(C)=C/CC/C(C)=C/CC1=CC(=O)C(C)=C(C)C1=O
- plastoquinol-9 (MNXM6387; chebi:28026), C53H82O2, charge 0, SMILES CC(C)=CCC/C(C)=C/CC/C(C)=C/CC/C(C)=C/CC/C(C)=C/CC/C(C)=C/CC/C(C)=C/CC/C(C)=C/CC/C(C)=C/CC1=C(O)C(C)=C(C)C(O)=C1
- NAD(+) (MNXM8; chebi:57540), C21H26N7O14P2, charge -1, SMILES NC(=O)C1=CC=C[N+]([C@@H]2O[C@H](COP(=O)([O-])OP(=O)([O-])OC[C@H]3O[C@@H](N4C=NC5=C4N=CN=C5N)[C@H](O)[C@@H]3O)[C@@H](O)[C@H]2O)=C1

The same reaction in each source database:
- MetaCyc: H+ [outside] + NADH [outside] + a plastoquinone [inside] => NAD+ [outside] + a plastoquinol [inside]

Names: NAD(P)H dehydrogenase (quinone)
EC numbers: 1.6.5.2 (NAD(P)H dehydrogenase (quinone))
Source identifiers: MetaCyc RXN1YI0-16
MetaNetX MNXR193949
